LCORL
Organism: Homo sapiens
Identifier: Q8N3X6
Protein name: Ligand-dependent nuclear receptor corepressor-like protein

Regulation collected from pathway and interaction resources:
1. Binding partners, no direction known: CTBP1 [HINT, IntAct, Lit-BM-17; PMID 31041561, 33961781, 21900206, 24722188, 26186194]

Intercellular roles and location: intracellular